3-Dehydropyranoside
KEGG compound C15595

## Reactions
* Pyranoside + Acceptor <=> 3-Dehydropyranoside + Reduced acceptor (R07348, EC 1.1.99.29)

## Comment
* Generic compound in reaction hierarchy

## Cross-references
* PubChem: 17396587
* ChEBI: 75507
